foxb1a (ZFIN:ZDB-GENE-990616-47)
GO-CAM causal activity model. Organism: Danio rerio.

Annotated activities:
- foxb1a acts causally upstream of or within mammillary body development [PMID 23533176]